SBML model, repository egonw/xenobiotic-metabolism: WP2537

Publication: PMID 2931278, PMID 9711459

Metabolism pathway of moxicylyte as it is observed in man, dog, cat, and rat.


Species
- MDAM-S: symbol species_0; initial 0
- Moxisylyte: symbol species_1; initial 0; PubChem 4260
- MDAM: symbol species_2; initial 0; PubChem 51678
- DAM-G: symbol species_3; initial 0
- MDAM-G: symbol species_4; initial 0
- DAM-S: symbol species_5; initial 0; PubChem 14130340
- DAM: symbol species_6; initial 0; PubChem 28093

Reactions
1. id25de24d4 (biochemical reaction): DAM => DAM-G
2. id4aa10a34 (biochemical reaction): MDAM => MDAM-S
3. idbec9e0a2 (biochemical reaction): MDAM => MDAM-G
4. idaef50174 (biochemical reaction): DAM => MDAM
5. id2c31d3f6 (biochemical reaction): Moxisylyte => DAM
6. idb1b54e66 (biochemical reaction): DAM => DAM-S